Text mining of the figure suggests these Homo sapiens genes: CELF5, GSG1L, AAA3

Caption: A speculatively schematic diagram of this scientific hypothesis including the most significant SF (CLEF5), OS-SEs (GSG1L|35698|AP, GSG1L|35696|AP) and downstream pathway (Primary bile acid synthesis).
Paper: Germ Cell-Specific Gene 1-Like Protein Regulated by Splicing Factor CUGBP Elav-Like Family Member 5 and Primary Bile Acid Biosynthesis are Prognostic in Glioblastoma Multiforme. Runzhi Huang, et al. Front Genet. 2019;10:1380. PMC7010853, F8
Pathway figure: Speculatively schematic diagram of this scientific hypothesis including the most significant SF (CLEF5), OS-SEs (GSG1L|35698|AP, GSG1L|35696|AP) and downstream pathway (Primary bile acid synthesis)
